TenI regulon
Bacillus subtilis 168, DBTBS 4.1

it may directly bind to the promoter of aprE or may modify tenA through chemical modifications or the complex formation

Regulator gene: thiazole tautomerase
Positions: relative to the transcription start

Repressed targets (7):
Operon tenAI-goxB-thiSGF-yjbV
  - tenA, thiaminase II: Pang AS, et al. (1991): DB
  - tenI, thiazole tautomerase
  - goxB
  - thiS, sulfur carrier for synthesis of hydroxyethylthiazole phosphate
  - thiG, hydroxyethylthiazole phosphate synthetase (thiamine biosynthesis)
  - thiF, adenylate transferase and sulfur transferase (thiamine biosynthesis)
  - yjbV
